Possible Mus musculus genes, matched automatically to the figure's text: Poli, ac, H3

Caption: Bidirectional transcription of an mRNA (on the right in red) and a ncRNA (on the left in blue) is depicted as an example. The dark blue box represents the protein-coding region. Transcription starts bidirectionally from the nucleosome-depleted region (NDR). Nucleosome density is represented by a beige pattern behind the genomic regions. Only a portion of the RNA polymerase II that assembles at the promoter will enter into early elongation. This entry is characterized by Ser5 phosphorylation of the polymerase CTD and chromatin modifications specific to transcription initiation and early elongation. Before transcribing further, the polymerase passes a “5’ checkpoint” where it pauses, terminates, or commits to productive elongation. If the polymerase does not proceed through this checkpoint, transcription will be terminated through the Nrd1 pathway, producing an unstable transcript. If the polymerase proceeds through the checkpoint, it will enter into productive elongation that is associated with characteristic chromatin modifications and CTD phosphorylation. Once RNA polymerase II has terminated transcription, final transcript abundance is determined by transcript stability. Bidirectional transcription is regulated at multiple steps following transcription initiation. The number of RNA polymerase II molecules that pass each of these steps, represented by red (sense) and blue (antisense) bars in the upper panel, decreases as they move further away from the promoter. All of these regulatory steps are differentially controlled for both orientations.
Paper: Functional consequences of bidirectional promoters. Wu Wei, et al. Trends Genet. ;27(7):267-276. PMC3123404, F2
Pathway figure: Functional consequences of bidirectional promoters
